Reaction: H(+) [side 1] + 22:1-18:3-PC [side 2] + ADP [side 1] + phosphate [side 1] = 22:1-18:3-PC [side 1] + ATP [side 1] + H2O [side 1]
Mass and charge balanced. Transport between compartments.

The same reaction in each source database:
- ModelSEED: H2O [inside] + ATP [inside] + 1-(13Z-docosenoyl)-2-(9Z,12Z,15Z-octadecatrienoyl)-sn-glycero-3-phosphocholine [inside] = ADP [inside] + Phosphate [inside] + H+ [inside] + 1-(13Z-docosenoyl)-2-(9Z,12Z,15Z-octadecatrienoyl)-sn-glycero-3-phosphocholine [outside]

Names: Mg2+-ATPase; 3.6.3.1-RXN.ce.metaexp.CPD-8381_CPD-8381; ATP phosphohydrolase (phospholipid-flipping); aminophospholipid-transporting ATPase; flippase; phospholipid-translocating ATPase
EC numbers: 3.6.3.1 (Transferred entry: 7.6.2.1)
Source identifiers: ModelSEED rxn18309
MetaNetX MNXR174636
